Vitamin D receptor
Class: nuclear hormone receptor
Family: 1I. Vitamin D receptor-like receptors
Genes: human VDR; mouse Vdr; rat Vdr

Ligands:
Endogenous: 1,25-dihydroxyvitamin D3 (agonist; pKd 8.9-9.2; human; PMID 7976510, 12089348)
Endogenous: 3-keto-lithocholic acid (agonist; pKi 6.5; human; PMID 12016314)
Endogenous: calcitriol-26,23-lactone (agonist; pKd 7.5; human; PMID 6572492)
Endogenous: lithocholic acid (agonist; pKi 5.1; human; PMID 12016314)
Approved drug: calcipotriol (agonist; pKd 9.3; human; PMID 7976510)
Approved drug: doxercalciferol (agonist, selective; human)
Approved drug: eldecalcitol (agonist; pKd 8.0; rat; PMID 8396500)
Approved drug: paricalcitol (agonist; human)
2MD (agonist; pEC50 10.0; human; PMID 9804706)
LG190178 (agonist; pKi 6.8; human; PMID 10322128)
elocalcitol (agonist; pIC50 8.2; rat; PMID 11956143)
falecalcitriol (agonist; pKd 8.8; chicken; PMID 11003160)
gemini (agonist; pKd 8.5; unknown; PMID 15013848)
inecalcitol (agonist, selective; pKd 9.3; human; PMID 10825140)
lexacalcitol (agonist; pKd 10.1; human; PMID 8573413)
maxacalcitol (agonist; pEC50 8.2; rat; PMID 8443002)
seocalcitol (agonist, selective; pKd 9.6; human; PMID 8573413, 1472092)
tacalcitol (agonist; pKd 8.5; human; PMID 7976510)
TEI-9647 (antagonist, selective; pIC50 8.2; chicken; PMID 17125259)
ZK159222 (antagonist, selective; pIC50 7.5; human; PMID 12901907, 11094341)